Decreased, LH Surge leads to Impaired ovulation
Key event relationship 3469, AOP-Wiki
Upstream event: Decreased, LH Surge
Downstream event: Impaired ovulation

Taxa (evidence): Vertebrates
Life stages: Adult, reproductively mature
Sex: Female

Part of:
- Decreased, GnRH pulsatility/release leading to estradiol availability, increased via impaired ovulation (AOP 566)

Description:
Luteinizing hormone (LH) is a gonadotropin that is necessary for sexual maturation, ovulation, and therefore fertility. It is part of the glycoprotein hormone family and is organized as a heterodimer with a common α-subunit and a specific β-subunit (Padmanabhan et al., 2018). An LH surge is needed and responsible for the downstream pathways that induce ovulation; this includes resumption of meiosis in the oocyte and cellular changes that allow rupture of the follicle to release the egg for fertilization. It increases intrafollicular proteolytic enzymes, weakening the wall of the ovary and allowing for passage of the mature follicle (Robker et al., 2018).
As follicles grow, estrogen synthesis increases in the female ovary. This in turn promotes GnRH pulses in the hypothalamus and increases the levels of luteinizing hormone (LH) released from the anterior pituitary. The circulating LH can then interact with its receptor (LHCGR) in antral follicles and stimulate ovulation (Duffy et al., 2019). In addition to LH, which is eliminated from the serum quickly, human chorionic gonadotropin (hCG), usually secreted during pregnancy, has a higher affinity with the receptor LHCGR and found longer in the serum than LH. Therefore, hCG is preferentially used for ovulation stimulation in fertility treatments for women and in animal studies (Russell and Robker, 2007).
Without the LH surge, the downstream pathways are not able to function and as a result, ovulation does not occur. If the LH surge is delayed, then ovulation may be delayed as well and fails to occur within the correct time window. This can have a negative impact on the reproductive health of females and perturb the estrous cycle.

Evidence collection:
The development of the KER is based on structured literature review of records. Description for KER is based on reviews and books on the topic. The method used are described in Annex B.1.

Biological plausibility:
The LH surge is a tightly controlled phenomenon in female reproductive cycles. Ovulation must occur within a specific window in the estrous cycle as the body prepares for a potential pregnancy.
Physiologically, the LH surge induces the activation of many signalling cascades that are needed to provoke ovulation. LH through its receptor, LHCGR, increases the intracellular cAMP that activates the PKA pathway. This is considered the canonical pathway activated by LH. PKA then can activate CREB that is then translocated to the nucleus for transcription of target genes needed for ovulation. In addition, the LH surge is also necessary for the activation of Erk 1/2. The activation of the Erk1/2 and MAPK pathway allows activation of EGF-like ligands important for cumulus oocyte complex (COC) expansion as well as transcription factors such as C/EBPα/β that induce expression of genes essential for follicular rupture, both being important steps for correct ovulation. An increase in progesterone receptor (PGR) expression, due to the LH surge, is observed in granulosa cells of preovulatory follicles in most species examined, including humans, rodents and monkeys, leading to the increase in progesterone locally. Several PGR regulated genes have been demonstrated to play critical roles in ovulation, including proteases ADAMST1 and CTSL that break down the follicular wall at the time of ovulation. Following the LH surge, the granulosa cells have an increase in inflammatory genes (such as COX2) in addition to the proteases (Duffy et al., 2019; Robker et al., 2018).
Issues can arise in one of these pathways leading to subsequent problems in ovulation. In addition, it has been shown in many studies that without this surge or with a delayed surge, ovulation is perturbed.

Empirical evidence:
Evidence in Rodents: A few knockout mouse strains have been studied extensively to investigate ovulation and hormonal changes in female mice. For example, a study generated LHCGR knockouts and characterized their phenotype. As expected, these female mice were sterile with delayed ovulation and decreased level of serum and ovarian estradiol and progesterone with an increase in serum LH but no difference in pituitary LH levels (Lei et al., 2001; Zhang et al., 2001). Another study focused directly on LH action and created a LHβ knockout and found that the female mice were sterile. Although theca cell morphology looked normal, oocytes degenerated, serum levels of progesterone and estradiol reduced and steroidogenic enzyme expression (Cyp11a1, Cyp19a1, Cyp17a1) decreased. In addition, estrous cycles were abnormal, and no ovulation was observed (Ma et al., 2004, see also Table 2).
Evidence in humans: Although mutations in LH or its receptor are rare, in certain families, these mutations were found. Individuals with mutations in the LH receptor were considered “LH resistant” as they do not respond to LH. The women from the different families had similar phenotypes and were shown to exhibit normal puberty but found to have amenorrhea and were not fertile (Latronico et al., 1996, 1998; Prado Arnhold et al., 1997; Stavrou et al., 1998; Toledo et al., 1996, see also Table 3) .
Table 2. Evidence in rodents
Mouse models | Observations | Reference
LHβ KO | Infertility was observed in both sexes as well as perturbed gonadal growth. Estradiol and progesterone level were decreased compared to control and degenerating antral follicles were found. In addition, genes coding for steroid biosynthesis enzymes demonstrated a decreased expression and the expression of COX2, (a marker for ovulation) was also reduced. | (Ma et al., 2004)
LH/hCG receptor KO (Deletion of promotor region and most of exon 1) | Male and female mice were infertile. Females contained smaller gonads with underdeveloped genitalia and no preovulatory follicles were observed. | (Lei et al., 2001)
LuRKO (Deletion of exon 11) | The female Kos ovaries weighed less than control and had delayed vaginal opening to 35-38 days compared to 30-32 days in WT mice. No preovulatory follicles were found. | (Zhang et al., 2001)
Table 3. Evidence in humans
Humans | Observations (case studies) | Reference
LH receptor mutation c.1345G>A (p.Ala449Thr) | The patient had compromised ovulation with normal LH levels, but with LH resistance in a 27-year-old in China from a non-consanguineous family. | (Yuan et al., 2017)
LHCGR heterozygous mutation (inactivating mutation on exon1) | The 33-year-old woman presented ovarian cysts and amenorrhea and low oocyte yield. | (Bentov et al., 2012)
LH receptor mutation (Substitution of K354 into E) | A 46, XX sibling displayed normal external genitalia and breast development but has primary amenorrhea. | (Stavrou et al., 1998)
LH receptor mutation (ΔL608, V609) | The 46, XX woman exhibited oligomenorrhea. | (Latronico et al., 1998)
LH receptor abnormalities | This study shows a woman with normal pubertal development, rare menses, infertility, polycystic ovaries, and no ovulation (lack of corpus luteum). They believe the mutation lies with the receptor due to an absence of response to LH and phenotype of However, they were not able to locate a mutation on the LH receptor. | (Prado Arnhold et al., 1997)
LH receptor mutation (Substitution of Arg554 into a STOP codon) | The 46, XX woman in this family had normal external genitalia but had cystic ovaries of unequal size and amenorrhea. Another woman from a different family also presented this mutation with secondary amenorrhea and elevated levels of LH, anovulation and no corpus luteum formation. | (Latronico et al., 1996; Tsigos et al., 1997)
LH receptor mutation (Substitution of A593 to P) | The female sibling exhibited primary amenorrhea, a smaller uterus, abnormal menses, no preovulatory follicles and infertility. | (Toledo et al., 1996)
Evidence through downstream targets of LH:
Erk1/2 mouse Kos (conditional in granulosa cells): The mice were sterile with lack of meiotic resumption of the oocytes, absence of luteinization as well as inhibition of ovulation (Fan et al., 2009).
C/EBP mouse Kos (conditional in granulosa cells): The mice exhibited a similar phenotype to the Erk1/2 knockouts as expected, since C/EBP is downstream to Erk1/2. However, although there was lack of ovulation, the oocytes were able to resume meiosis and mature but were trapped and could not be released from the follicle (Fan et al., 2011; Sterneck et al., 1997).
PGR KOs; In this case, follicle growth was normal and luteinization was completed, but no ovulation occurred with no corpus luteum because follicle rupture was inhibited and therefore there was no COC release (Kim et al., 2009; Lydon et al., 1995).
Evidence through other factors affecting LH:
Pituitary-specific p62−/− mice: p26 is an important protein in metabolic processes. Lack of p26 in pituitary induces fertility issues. The authors investigated the role of p26 in female reproduction. They found that p26 is important for LH expression and release through mitochondrial oxidative phosphorylation, and without p26, LH levels are very low leading to a decrease in ovulation, lack of corpus luteum and less pups (X. Li et al., 2021).
microRNAs KOs:
miR-29a/b1 KO mice were generated to observe its role in reproduction. MicroRNAs regulate gene expression by inhibiting expression of mRNAs. Part of the miR29 family of mature miRNAs, this KO had ovulatory problems with a strong decrease of observable corpus lutea thought to be due to low LH serum levels. Although the molecular mechanism of miR29 is still unknown, this study shows again a clear correlation between issues with LH levels and anovulation (Guo et al., 2021).
Two other microRNAs also seem to play an essential role in female fertility in mice. miR-200b and miR-429 double KO mice had low levels of LHβ and therefore anovulation. The authors hypothesize that this is due to higher expression of one of their targets, ZEB1, however, the exact mechanism is still unknown (Hasuwa et al., 2013).
Evidence through stressors:
A variety of stressors have been shown to affect the LH surge which in turn disrupts ovulation.
Atrazine: Foradori et al., exposed SD and LE rats to atrazine through gavage for 4 days. No significant effect was observed for LE rats. However, starting from 50mg/kg of atrazine, there was a significant decrease in LH surge as well as a significant decrease in corpus lutea observed and ova shed (Foradori et al., 2014). A different study using human cumulus granulosa cells showed that exposure to 20µM of atrazine for 48h leads to a decrease of LHCGR mRNA expression as well as ovulatory markers EREG and AREG (Pogrmic-Majkic et al., 2018).
TCDD: One study showed that TCDD exposure leads to issues with ovulation that could be due to a decrease in LH levels. The SD rats were first stimulated with eCG and exposed to TCDD (0.3 - 60 µg/kg of TCDD). 72 hrs after the eCG stimulation, the authors observed the decrease of FSH and LH levels and a decrease in the number of rats that ovulated as well as a decrease of ova shed (ED50: 3-10 µg/kg) (X. L. Li et al., 1995).
Similarly, another study examined the effect of TCDD exposure on SD rats and compared it to PCDD exposure. They were exposed to 2-32 µg/kg of TCDD following this time PMSG stimulation. After 72 hours of the highest exposure, there was a decrease in LH levels, as well as FSH. They also noted an effect starting from 4 µg/kg on ovulation and ovarian weight (Gao et al., 1999).
PFOS: Using ICR mice, Wang et al., exposed the mice to PFOS (10mg/kg) for 30 days. Within 7 days, they observed a reduction of ovulation and a decrease of P4, LH, and GnRH (Wang et al., 2018).
In another study, ICR mice were exposed to 0.1mg/kg of PFOS for 6months. After 4 months of exposure there was a reduction of E2, P4, FSH, LH, and GnRH. Less antral and preovulatory follicles were found in these mice as well as less corpus lutea. In this study, they observe loss of body weight after 4 months, so in order to avoid this having an effect on reproductive function, they use mice exposed for 4months and not more. This seems to be an interesting point that most other studies do not underline or pay particular attention to (Feng et al., 2015).
GnRH antagonists: SD rats were exposed to Cetrorelix, a GnRH antagonist, for 30 days. LH levels were measured on day 0, 4, 10, 20, and 30 (before sacrifice). The levels of LH measured were lower on days 4 and 10 compared to control rats but interestingly increased back to a similar level to controls on day 20. The estrous cycle resembled that of anovulatory women. In addition, no corpus lutea were observed at sacrifice and no progesterone increase was measured, indicating a lack of ovulation in SD rats exposed to Cetrorelix (Horvath et al., 2004).
Dose and temporal concordance
See Annex B.3.

Uncertainties and inconsistencies:
Although the phenotypes of the different knockout models in mice resemble that of the women that exhibit mutations in either LH itself or its receptor, these studies investigate the absence of LH or LHCGR and not the surge itself. Animal models would be needed to directly investigate the surge by inhibiting the moment of the LH surge to confirm the direct relationship between this surge and ovulation regulation.
In addition, gain of function mutants may make these conclusions more complex. Transgenic mice were created expressing bovine LHβ tagged with a carboxyl terminal peptide of hCG that extends the half-life of LHβ (LHβ-CTP). When LHβ is highly secreted in pre-pubertal mice, several consequences arise. The authors observed either anovulation or infrequent ovulation as well as enlarged ovaries, cysts, and tumours. In addition, levels of ovarian hormones were affected, with higher levels of estrogen and testosterone (Risma et al., 1995, Risma et al., 1997). This indicates that all changes in LH dynamics may have an adverse effect on ovulation, and not just negative regulation. Interestingly, a study using gain of function for LHCGR (KiLHR (D582G)) in mice shows that some clear difference between species can occur. Unlike women with “activating” LHCGR mutations which have a normal phenotype, mice have irregular estrous cycles and anovulation. This shows that, at least in mice, having an increase in activity of LH receptor can have a negative impact on female fertility, but also shows the care that has to be taken to extrapolate data on rodents to humans (Hai et al., 2015).
Uncertainties and inconsistencies should be further explored.

References:
Arnhold IJ, Latronico AC, Batista MC, Carvalho FM, Chrousos GP and Mendonça BB, 1997. Ovarian resistance to luteinizing hormone: a novel cause of amenorrhea and infertility. Fertil Steril, 67:394-397. doi: 10.1016/s0015-0282(97)81929-2
Bentov Y, Kenigsberg S and Casper RF, 2012. A novel luteinizing hormone/chorionic gonadotropin receptor mutation associated with amenorrhea, low oocyte yield, and recurrent pregnancy loss. Fertil Steril, 97:1165-1168. doi: 10.1016/j.fertnstert.2012.02.002
Duffy DM, Ko C, Jo M, Brannstrom M and Curry TE, 2019. Ovulation: Parallels With Inflammatory Processes. Endocr Rev, 40:369-416. doi: 10.1210/er.2018-00075
Fan HY, Liu Z, Johnson PF and Richards JS, 2011. CCAAT/enhancer-binding proteins (C/EBP)-α and -β are essential for ovulation, luteinization, and the expression of key target genes. Mol Endocrinol, 25:253-268. doi: 10.1210/me.2010-0318
Fan HY, Liu Z, Shimada M, Sterneck E, Johnson PF, Hedrick SM and Richards JS, 2009. MAPK3/1 (ERK1/2) in ovarian granulosa cells are essential for female fertility. Science, 324:938-941. doi: 10.1126/science.1171396
Feng X, Wang X, Cao X, Xia Y, Zhou R and Chen L, 2015. Chronic Exposure of Female Mice to an Environmental Level of Perfluorooctane Sulfonate Suppresses Estrogen Synthesis Through Reduced Histone H3K14 Acetylation of the StAR Promoter Leading to Deficits in Follicular Development and Ovulation. Toxicol Sci, 148:368-379. doi: 10.1093/toxsci/kfv197
Foradori CD, Sawhney Coder P, Tisdel M, Yi KD, Simpkins JW, Handa RJ and Breckenridge CB, 2014. The effect of atrazine administered by gavage or in diet on the LH surge and reproductive performance in intact female Sprague-Dawley and Long Evans rats. Birth Defects Res B Dev Reprod Toxicol, 101:262-275. doi: 10.1002/bdrb.21109
Gao X, Son D-S, Terranova PF and Rozman KK, 1999. Toxic Equivalency Factors of Polychlorinated Dibenzo-p-dioxins in an Ovulation Model: Validation of the Toxic Equivalency Concept for One Aspect of Endocrine Disruption. Toxicology and Applied Pharmacology, 157:107-116. doi: https://doi.org/10.1006/taap.1999.8649
Guo Y, Wu Y, Shi J, Zhuang H, Ci L, Huang Q, Wan Z, Yang H, Zhang M, Tan Y, Sun R, Xu L, Wang Z, Shen R and Fei J, 2021. miR-29a/b(1) Regulates the Luteinizing Hormone Secretion and Affects Mouse Ovulation. Front Endocrinol (Lausanne), 12:636220. doi: 10.3389/fendo.2021.636220
Hai L, McGee SR, Rabideau AC, Paquet M and Narayan P, 2015. Infertility in Female Mice with a Gain-of-Function Mutation in the Luteinizing Hormone Receptor Is Due to Irregular Estrous Cyclicity, Anovulation, Hormonal Alterations, and Polycystic Ovaries. Biol Reprod, 93:16. doi: 10.1095/biolreprod.115.129072
Hasuwa H, Ueda J, Ikawa M and Okabe M, 2013. miR-200b and miR-429 function in mouse ovulation and are essential for female fertility. Science, 341:71-73. doi: 10.1126/science.1237999
Horvath JE, Toller GL, Schally AV, Bajo AM and Groot K, 2004. Effect of long-term treatment with low doses of the LHRH antagonist Cetrorelix on pituitary receptors for LHRH and gonadal axis in male and female rats. Proc Natl Acad Sci U S A, 101:4996-5001. doi: 10.1073/pnas.0400605101
Kim J, Bagchi IC and Bagchi MK, 2009. Control of ovulation in mice by progesterone receptor-regulated gene networks. Mol Hum Reprod, 15:821-828. doi: 10.1093/molehr/gap082
Latronico AC, Anasti J, Arnhold I, Rapaport R, Mendonca B, Bloise W, Castro M, Tsigos C and Chrousos G, 1996. Testicular and Ovarian Resistance to Luteinizing Hormone Caused by Inactivating Mutations of the Luteinizing Hormone–Receptor Gene. New England Journal of Medicine - N ENGL J MED, 334:507-512. doi: 10.1056/NEJM199602223340805
Latronico AC, Chai Y, Arnhold IJ, Liu X, Mendonca BB and Segaloff DL, 1998. A homozygous microdeletion in helix 7 of the luteinizing hormone receptor associated with familial testicular and ovarian resistance is due to both decreased cell surface expression and impaired effector activation by the cell surface receptor. Mol Endocrinol, 12:442-450. doi: 10.1210/mend.12.3.0077
Lei ZM, Mishra S, Zou W, Xu B, Foltz M, Li X and Rao CV, 2001. Targeted disruption of luteinizing hormone/human chorionic gonadotropin receptor gene. Mol Endocrinol, 15:184-200. doi: 10.1210/mend.15.1.0586
Li X, Johnson DC and Rozman KK, 1995. Reproductive effects of 2,3,7,8-tetrachlorodibenzo-p-dioxin (TCDD) in female rats: ovulation, hormonal regulation, and possible mechanism(s). Toxicol Appl Pharmacol, 133:321-327. doi: 10.1006/taap.1995.1157
Li X, Zhou L, Peng G, Liao M, Zhang L, Hu H, Long L, Tang X, Qu H, Shao J, Zheng H and Long M, 2021. Pituitary P62 deficiency leads to female infertility by impairing luteinizing hormone production. Exp Mol Med, 53:1238-1249. doi: 10.1038/s12276-021-00661-4
Lydon JP, DeMayo FJ, Funk CR, Mani SK, Hughes AR, Montgomery CA, Jr., Shyamala G, Conneely OM and O'Malley BW, 1995. Mice lacking progesterone receptor exhibit pleiotropic reproductive abnormalities. Genes Dev, 9:2266-2278. doi: 10.1101/gad.9.18.2266
Ma X, Dong Y, Matzuk MM and Kumar TR, 2004. Targeted disruption of luteinizing hormone beta-subunit leads to hypogonadism, defects in gonadal steroidogenesis, and infertility. Proc Natl Acad Sci U S A, 101:17294-17299. doi: 10.1073/pnas.0404743101
Padmanabhan V, Puttabyatappa M and Cardoso R, 2018. Hypothalamus–Pituitary–Ovary Axis.
Pogrmic-Majkic K, Samardzija D, Stojkov-Mimic N, Vukosavljevic J, Trninic-Pjevic A, Kopitovic V and Andric N, 2018. Atrazine suppresses FSH-induced steroidogenesis and LH-dependent expression of ovulatory genes through PDE-cAMP signaling pathway in human cumulus granulosa cells. Mol Cell Endocrinol, 461:79-88. doi: 10.1016/j.mce.2017.08.015
Risma KA, Clay CM, Nett TM, Wagner T, Yun J and Nilson JH, 1995. Targeted overexpression of luteinizing hormone in transgenic mice leads to infertility, polycystic ovaries, and ovarian tumors. Proc Natl Acad Sci U S A, 92:1322-1326. doi: 10.1073/pnas.92.5.1322
Risma KA, Hirshfield AN and Nilson JH, 1997. Elevated luteinizing hormone in prepubertal transgenic mice causes hyperandrogenemia, precocious puberty, and substantial ovarian pathology. Endocrinology, 138:3540-3547. doi: 10.1210/endo.138.8.5313
Robker RL, Hennebold JD and Russell DL, 2018. Coordination of Ovulation and Oocyte Maturation: A Good Egg at the Right Time. Endocrinology, 159:3209-3218. doi: 10.1210/en.2018-00485
Russell DL and Robker RL, 2007. Molecular mechanisms of ovulation: co-ordination through the cumulus complex. Hum Reprod Update, 13:289-312. doi: 10.1093/humupd/dml062
Stavrou SS, Zhu YS, Cai LQ, Katz MD, Herrera C, Defillo-Ricart M and Imperato-McGinley J, 1998. A novel mutation of the human luteinizing hormone receptor in 46XY and 46XX sisters. J Clin Endocrinol Metab, 83:2091-2098. doi: 10.1210/jcem.83.6.4855
Sterneck E, Tessarollo L and Johnson PF, 1997. An essential role for C/EBPbeta in female reproduction. Genes Dev, 11:2153-2162. doi: 10.1101/gad.11.17.2153
Toledo SP, Brunner HG, Kraaij R, Post M, Dahia PL, Hayashida CY and Kremer HTAP, 1996. An inactivating mutation of the luteinizing hormone receptor causes amenorrhea in a 46,XX female. J Clin Endocrinol Metab, 81:3850-3854. doi: 10.1210/jcem.81.11.8923827
Tsigos C, Latronico C and Chrousos GP, 1997. Luteinizing hormone resistance syndromes. Ann N Y Acad Sci, 816:263-273. doi: 10.1111/j.1749-6632.1997.tb52150.x
Wang X, Bai Y, Tang C, Cao X, Chang F and Chen L, 2018. Impact of Perfluorooctane Sulfonate on Reproductive Ability of Female Mice through Suppression of Estrogen Receptor α-Activated Kisspeptin Neurons. Toxicological Sciences, 165:475-486. doi: 10.1093/toxsci/kfy167
Yuan P, He Z, Zheng L, Wang W, Li Y, Zhao H, Zhang VW, Zhang Q and Yang D, 2017. Genetic evidence of 'genuine' empty follicle syndrome: a novel effective mutation in the LHCGR gene and review of the literature. Hum Reprod, 32:944-953. doi: 10.1093/humrep/dex015
Zhang FP, Poutanen M, Wilbertz J and Huhtaniemi I, 2001. Normal prenatal but arrested postnatal sexual development of luteinizing hormone receptor knockout (LuRKO) mice. Mol Endocrinol, 15:172-183. doi: 10.1210/mend.15.1.0582